Arih1 (MGI:MGI:1344363)
Organism: Mus musculus
Type: Gene Ontology causal activity model

Annotated activities:
- Arih1 acts causally upstream of or within ubiquitin-dependent protein catabolic process [physical interaction: PMID 10431818]